MNXR137789: Pseudomonas aeruginosa LPS A-band synthesis

Reaction: Pseudomonas aeruginosa A-band lipopolysaccharide (MNXM12796) + di-trans,octa-cis-undecaprenyl diphosphate (MNXM1364683) = Rha-(a1,2)-Rha-(a1,3)-Rha-(a1,3)-Rha-(a1,3)-N-acetylglucosamine pyrophosphorylundecaprenol (MNXM12883) + Pseudomonas aeruginosa LPS core+KDO2-lipidA (MNXM9064)
Not balanced or not checked.

The same reaction in each source database:
- ModelSEED rxn13876 (Pseudomonas aeruginosa LPS A-band synthesis; PA_LPS_As): H+ + Pseudomonas aeruginosa LPS core+KDO2-lipidA + Rha-(a1,2)-Rha-(a1,3)-Rha-(a1,3)-Rha-(a1,3)-N-acetylglucosamine pyrophosphorylundecaprenol = Bactoprenyl diphosphate + Pseudomonas aeruginosa A-band lipopolysaccharide
